Compound: D-Talosamine
KEGG compound C21060
Also called: 2-Amino-2-deoxy-D-talopyranose

Properties
- Formula: C6H13NO5
- Exact mass: 179.0794
- Mol weight: 179.17

Cross-references
- PubChem: 254816285
- ChEBI: 133904
